Altered, Protein Production leads to Increased, Motility
Key event relationship 1305, AOP-Wiki
Upstream event: Altered, Protein Production
Downstream event: Increased, Motility

Part of:
- Estrogen receptor activation leading to breast cancer (AOP 200)